Connections of Wnt pathway components with cell cycle and centrosome: side effects or a hidden logic?
The connections of Wnt pathway components with cell cycle and centrosome: side effects or a hidden logic?. Vítĕzslav Bryja, et al. Crit Rev Biochem Mol Biol. 2017 Dec;52(6):614-637. PMC6047740, Figure 6

(A) Removal of PCP pathway components perturbs ciliogenesis and in most the cases it happens through interference with basal body docking and vesicular transport that is necessary during cilliary assembly. Side view of the cell (left) shows how PCP effector Inturned interacts with DVL in Rho-mediated actin assembly in apical positioning of basal body. At the same time in the top-down view (right), Celsr2/3, CK1, DVL and PCP effector Fuzzy influence vesicular transport towards basal body via interactions with Rab GTPases. PCP effector protein Wdpcp, located at the transition zone, influences ciliogenesis by contributing to cargo sorting and restricting diffusion into ciliary compartment.(B) Formation of nodal cilia is initiated by Wnt8 ligand binding to Fzd8 receptor, which in turn leads to upregulation of Foxj1, a transcriptional regulator of ciliogenesis. Over time, cilia are positioned towards posterior of the cell by action of cascade involving Wnt11a, DVL, and Pitx2. Only correctly formed and positioned nodal cilia can create leftward fluid flow that determines left-right assymetry.(C) Multiciliated cells in epithelia display cell-autonomous type of polarity that makes sure that all cilia are oriented in the same fashion. This event is influenced by stability of DVL, controlled by its interactors: Inversin, APC/C and Rpgrip1l. On the other hand, tissue-wide posterior positioning is largely controlled by PCP pathway dependently on Vangl2 and Fzd3 with help of ciliary proteins, such as Meckelin.

Candidate Homo sapiens genes, from OCR of the figure and alias matching: CELSR3, CELSR2, WDPCP, RHO, NODAL, PITX2, FOXJ1, RPGRIP1, APC, VANGL2
